A KEGG ortholog group

[Pathways]
* Protein processing in endoplasmic reticulum (map04141)
* Influenza A (map05164)

[Functional classification]
* KEGG Orthology (KO) > Brite Hierarchies > Protein families: genetic information processing > Chaperones and folding catalysts
* Chaperones and folding catalysts > Heat shock proteins > HSP40 / DNAJ

This ortholog is DnaJ homolog subfamily B member 1.
KEGG ortholog K09507
Symbol: DNAJB1

[Genes in model organisms]
* Homo sapiens (human): DNAJB1
* Mus musculus (house mouse): Dnajb1
* Rattus norvegicus (rat): Dnajb1
* Danio rerio (zebrafish): dnajb1b, dnajb1a

[References]
* Raabe T and Manley JL. A human homologue of the Escherichia coli DnaJ heat-shock protein. Nucleic Acids Res 19:6645 (1991) PMID:1754405
* Yamazaki S et al. Hsp40 regulates the amount of keratin proteins via ubiquitin-proteasome pathway in cultured human cells. Int J Mol Med 29:165-8 (2012) doi:10.3892/ijmm.2011.826
